Organism: Pyrococcus abyssi (strain GE5 / Orsay)

Sub-pathway: S-methyl-5-thio-alpha-D-ribose 1-phosphate from S-methyl-5'-thioadenosine (phosphorylase route)
Step 1 of 1: S-methyl-5'-thioadenosine phosphorylase, gene mntP (PYRAB01230), UniProt Q9V2F1, EC 2.4.2.28
  S-methyl-5'-thioadenosine + phosphate = 5-(methylsulfanyl)-alpha-D-ribose 1-phosphate + adenine [RHEA:11852]
  Function: Catalyzes the reversible phosphorylation of S-methyl-5'-thioadenosine (MTA) to adenine and 5-methylthioribose-1-phosphate. Involved in the breakdown of MTA, a major by-product of polyamine biosynthesis. Responsible for the first step in the methionine salvage pathway after MTA has been generated from S-adenosylmethionine. Has broad substrate specificity with 6-aminopurine nucleosides as preferred substrates.
  Evidence for the pathway: by sequence model

Pathway: L-methionine biosynthesis via salvage pathway (amino-acid biosynthesis) in Pyrococcus abyssi (strain GE5 / Orsay).
